YALI0_C03069g regulon
Yarrowia lipolytica CLIB122, YEASTRACT+

Systematic name: YALI0_C03069g
Targets: 4 genes: 0 with DNA binding evidence, 4 with expression evidence, 0 with both
Sign: positive means that the factor raises the gene's expression

qRT-PCR. PO1f (wt)  vs  CXS15 strain ( HMG1 overexpression + URE2 deletion) (indirect evidence; PMID 34132586). Strain CXS15 (oe HMG1del URE2del). Condition: YPD medium, 36h. Genes negatively regulated (4):
YALI0_D20482g, YALI0_E04807g, YALI0_E27203g, YALI0_F17886g

qRT-PCR. PO1f (wt)  vs  CXS18 strain ( HMG1 overexpression + URE2 deletion) (indirect evidence; PMID 34132586). Strain CXS18 (oeHMG1 delPEX10 delURE2). Condition: YPD medium, 36h. Genes negatively regulated (4):
YALI0_D20482g, YALI0_E04807g, YALI0_E27203g, YALI0_F17886g
